# Overactive Detrusor
Organism: Homo sapiens
Source: DisGeNet, disease

Members (4):
ADCYAP1, EDN1, NGF, TRPA1